IscR regulon
Chromobacterium violaceum ATCC 12472, RegPrecise 3

Biological process: Iron-sulfur cluster biogenesis
Effector: Iron-sulfur cluster redox state
Regulator family: Rrf2
Regulator locus tag: CV1095
Regulog: IscR - Various betaproteobacteria
Regulator type: Transcription factor
Regulation mode: activator (repressor)
Size: 9 genes in 1 operons
Method: comparative genomics reconstruction; positions are relative to the first gene's start codon

Regulated operons:
Operon iscR-iscS2-iscU-iscA-hscB-CV1090-hscA-fdx-yfhJ
  Site: ATACTTGACTAATTTAGTCGGATAT at -71 (score 6.6)
  iscR (CV1095): Iron-sulfur cluster regulator IscR
  iscS2 (CV1094): Cysteine desulfurase (EC 2.8.1.7), IscS subfamily
  iscU (CV1093): Iron-sulfur cluster assembly scaffold protein IscU
  iscA (CV1092): Iron binding protein IscA for iron-sulfur cluster assembly
  hscB (CV1091): Chaperone protein HscB
  CV1090: hypothetical protein
  hscA (CV1089): Chaperone protein HscA
  fdx (CV1088): ferredoxin, 2Fe-2S type, ISC system
  yfhJ (CV1087): putative Fe-S cluster assembly protein
